Glycine biosynthesis in Yersinia pestis bv. Antiqua (strain Nepal516)

Class: Amino-acid biosynthesis

Sub-pathway: glycine from L-serine
Step 1 of 1: Serine hydroxymethyltransferase, gene glyA (YPN_1232), UniProt Q1CKB8, EC 2.1.2.1
  (6R)-5,10-methylene-5,6,7,8-tetrahydrofolate + glycine + H2O = (6S)-5,6,7,8-tetrahydrofolate + L-serine [RHEA:15481]
  Cofactors: pyridoxal 5'-phosphate
  Location: Cytoplasm
  Function: Catalyzes the reversible interconversion of serine and glycine with tetrahydrofolate (THF) serving as the one-carbon carrier. This reaction serves as the major source of one-carbon groups required for the biosynthesis of purines, thymidylate, methionine, and other important biomolecules. Also exhibits THF-independent aldolase activity toward beta-hydroxyamino acids, producing glycine and aldehydes, via a retro-aldol mechanism.
  Evidence for the pathway: by sequence model
